Oxidative Phosphorylation (SMP0012092, PW012955)

Organism: Arabidopsis thaliana
Category: Metabolite Pathway / Metabolic

Summary
Oxidative phosphorylation is the concluding pathway in cellular respiration, the series of metabolic processes that convert chemical energy from glucose into adenosine triphosphate (ATP), a usable form of energy for the cell. A series of five protein complexes, each with increasing reduction potentials, located in the mitochondrial inner membrane forms the electron transport chain (ETC). Electrons are transferred from one complex to the next in a series of redox reactions which release energy used to pump protons from the mitochondrial matrix into the intermembrane space. As a result, an electrochemical gradient forms across the inner mitochondrial membrane. Complex V (ATP synthase) is the singular channel by which protons flow back into the matrix. ATP synthase uses this gradient to synthesize ATP from ADP and phosphate (Pi). Complex I is the NADH dehydrogenase complex responsible for the oxidation of NADH and the reduction of ubiquinone (coenzyme Q), transferring two electrons from NADH to the respiratory chain. Four protons are pumped into the intermembrane space as a result of this electron transfer, and a further two protons are pumped due to the reduction of ubiquinone to ubiquinol. Complex II is the succinate dehydrogenase complex responsible for the oxidation of succinate into fumarate and the reduction of ubiquinone, transferring two electrons from succinate to ubiquinone instead of directly to the ETC. No protons are pumped at this complex because succinate oxidation releases less energy than NADH oxidation. Complex III is the ubiquinol-cytochrome c oxidoreductase complex responsible for transferring electrons from ubiquinol to cytochrome c. Two protons are pumped into the intermembrane space as a result of the oxidization of one molecule of ubiquinol (a coenzyme that can carry two electrons) and the reduction of two molecules of cytochrome c (a heme protein that can carry only one electron). Complex IV is the cytochrome c oxidase complex responsible for transferring electrons to oxygen, the terminal electron acceptor, and reducing it to water. Four protons are pumped into the intermembrane space as a result of the electron transfer. In addition, the reduction of oxygen further contributes to the proton gradient due to its use of matrix protons. Complex V is the mitochondrial membrane F-Type ATP synthase which produces ATP from ADP in the presence of a proton gradient across the membrane (generated by electron transport complexes of the respiratory chain). An F-Type ATPase is composed of two domains: a catalytic core (where ATP is synthesized) and a proton channel.

Reactions
1. Adenosine diphosphate + Phosphate => Adenosine triphosphate; enzyme: F-type ATPase (Mitochondria) (ATPC, AT1G51650, ATP9, AT5G47030, AT2G07741, AT5G08670, At3g52300, ATPA, At5g13450); in Mitochondrial Inner Membrane
2. Transport: Hydrogen Ion [Mitochondrial Inner Membrane] => Hydrogen Ion [Mitochondrial Matrix]
3. Succinic acid => 2 Hydrogen Ion + Fumaric acid + 2 Electron; enzyme: succinate dehydrogenase complex (SDH7, SDH1-1, SDH2-1, SDH6, SDH5, SDH4, SDH3-1, SDH8); in Mitochondrial Inner Membrane
4. 4 Hydrogen Ion + Oxygen => 2 Water + 4 Electron; enzyme: cytochrome c oxidase (AT3G15640, COX10, COX17, AT1G02410, COX6B, cox1, cox2, COX3, AT4G37830); in Mitochondrial Inner Membrane
5. NADH => NAD + Hydrogen Ion + 2 Electron; enzyme: NADH dehydrogenase complex (AT2G20360, NAD4, AT3G08610, NAD5, NAD6, AT5G47890, AT2G47690, MTACP-1, AT3G03100, NAD3, AT1G79010, AT2G02050, NAD1, AT3G03070, MEE4, AT5G11770, EMB1467, AT5G52840, CI51, nad7, NAD2, AT3G12260, CIB22, nad9, AT1G49140, AT4G02580, AT3G06310, NAD4L, FRO1); in Mitochondrial Inner Membrane
6. 2 Hydrogen Ion + ubiquinone + 2 Electron => an ubiquinol; enzyme: succinate dehydrogenase complex (SDH7, SDH1-1, SDH2-1, SDH6, SDH5, SDH4, SDH3-1, SDH8); in Mitochondrial Inner Membrane
7. an ubiquinol => 2 Hydrogen Ion + ubiquinone + 2 Electron; enzyme: ubiquinol-cytochrome c oxidoreductase (AT2G07727, AT3G27240, AT4G32470, AT5G13430); in Mitochondrial Inner Membrane
8. 2 Hydrogen Ion + ubiquinone + 2 Electron => an ubiquinol; enzyme: NADH dehydrogenase complex (AT2G20360, NAD4, AT3G08610, NAD5, NAD6, AT5G47890, AT2G47690, MTACP-1, AT3G03100, NAD3, AT1G79010, AT2G02050, NAD1, AT3G03070, MEE4, AT5G11770, EMB1467, AT5G52840, CI51, nad7, NAD2, AT3G12260, CIB22, nad9, AT1G49140, AT4G02580, AT3G06310, NAD4L, FRO1); EC 1.6.5.3; in Mitochondrial Inner Membrane
9. oxidized c-type cytochrome + 2 Electron => reduced c-type cytochrome; enzyme: ubiquinol-cytochrome c oxidoreductase (AT2G07727, AT3G27240, AT4G32470, AT5G13430); in Mitochondrial Inner Membrane
10. 4 Electron + 4 reduced c-type cytochrome => 4 oxidized c-type cytochrome; enzyme: cytochrome c oxidase (AT3G15640, COX10, COX17, AT1G02410, COX6B, cox1, cox2, COX3, AT4G37830); in Mitochondrial Inner Membrane

Proteins
F-type H+-transporting ATPase subunit epsilon (AT1G51650, Q96253); F-type H+-transporting ATPase subunit delta (AT5G47030, Q96252); F-type H+-transporting ATPase subunit a (AT2G07741, P93298); F-type H+-transporting ATPase subunit O (At5g13450, Q96251); F-type H+-transporting ATPase subunit gamma (ATPC, Q96250); oxidized c-type cytochrome; reduced c-type cytochrome; F-type H+-transporting ATPase subunit d (At3g52300, Q9FT52); F-type H+-transporting ATPase subunit c (ATP9, P60112); NADH dehydrogenase [ubiquinone] iron-sulfur protein 8-A (AT1G79010, Q42599); NADH dehydrogenase [ubiquinone] 1 alpha/beta subcomplex 1 (MTACP-1, P53665); NADH dehydrogenase [ubiquinone] 1 alpha subcomplex subunit 6 (AT3G12260, Q9LHI0); NADH dehydrogenase [ubiquinone] 1 alpha subcomplex subunit 5 (AT5G52840, Q9FLX7); NADH dehydrogenase [ubiquinone] 1 alpha subcomplex subunit 9 (AT2G20360, Q9SK66); NADH dehydrogenase [ubiquinone] 1 alpha subcomplex subunit 8-A (AT3G06310, Q9SQT4); NADH dehydrogenase [ubiquinone] flavoprotein 2 (AT4G02580, O22769); NADH dehydrogenase [ubiquinone] flavoprotein 1 (CI51, Q9FNN5); NADH dehydrogenase [ubiquinone] 1 alpha subcomplex subunit 2 (AT5G47890, Q9FIJ2); NADH dehydrogenase [ubiquinone] 1 alpha subcomplex subunit 1 (AT3G08610, Q9C9Z5); NADH dehydrogenase [ubiquinone] 1 alpha subcomplex subunit 13-A (MEE4, Q8RWA7); NADH dehydrogenase [ubiquinone] 1 alpha subcomplex subunit 12 (AT3G03100, Q9M9M9); succinate dehydrogenase subunit 3-1 (SDH3-1, P0DKI0); succinate dehydrogenase [ubiquinone] iron-sulfur subunit 1 (SDH2-1, Q8LBZ7); succinate dehydrogenase subunit 5 (SDH5, Q9SX77); succinate dehydrogenase subunit 4 (SDH4, Q941A0); NADH dehydrogenase [ubiquinone] 1 beta subcomplex subunit 9 (CIB22, Q945M1); NADH dehydrogenase [ubiquinone] 1 beta subcomplex subunit 7 (AT2G02050, Q9SKC9); succinate dehydrogenase [ubiquinone] flavoprotein subunit 1 (SDH1-1, O82663); NADH dehydrogenase [ubiquinone] 1 beta subcomplex subunit 10-A (AT1G49140, Q9M9B4); succinate dehydrogenase subunit 6 (SDH6, Q941A6); succinate dehydrogenase subunit 8 (SDH8, Q9SKE0); succinate dehydrogenase subunit 7A (SDH7, Q9C5E8); cytochrome c oxidase subunit 5b-1 (AT3G15640, Q9LW15); protoheme IX farnesyltransferase (COX10, O64886); cytochrome c oxidase subunit 6a (AT4G37830, Q9T070); cytochrome c oxidase subunit 1 (cox1, P60620); cytochrome c oxidase subunit 3 (COX3, P92514); cytochrome c oxidase subunit 2 (cox2, P93285); cytochrome c oxidase assembly protein subunit 11 (AT1G02410, Q8GWR0); cytochrome c oxidase subunit 6b-1 (COX6B, Q9S7L9); cytochrome c oxidase assembly protein subunit 17 (COX17, Q9LJQ9); cytochrome c oxidase assembly protein subunit 15; F-type H+-transporting ATPase subunit beta (AT5G08670, P83483); F-type H+-transporting ATPase subunit alpha (ATPA, P92549); ubiquinol-cytochrome c reductase cytochrome c1 subunit (AT3G27240, Q9LK29); ubiquinol-cytochrome c reductase cytochrome b subunit (AT2G07727, P42792); ubiquinol-cytochrome c reductase iron-sulfur subunit (AT5G13430, Q94JS0); ubiquinol-cytochrome c reductase subunit 7-1 (AT4G32470, Q9SUU5); NADH-ubiquinone oxidoreductase chain 3 (NAD3, P92533); NADH-ubiquinone oxidoreductase chain 2 (NAD2, O05000); NADH-ubiquinone oxidoreductase chain 4 (NAD4, P93313); NADH-ubiquinone oxidoreductase chain 1 (NAD1, P92558); NADH dehydrogenase [ubiquinone] iron-sulfur protein 7 (AT5G11770, Q42577); NADH dehydrogenase [ubiquinone] iron-sulfur protein 6 (AT3G03070, Q9M9M6); NADH dehydrogenase [ubiquinone] iron-sulfur protein 3 (nad9, Q95748); NADH dehydrogenase [ubiquinone] iron-sulfur protein 2 (nad7, P93306); NADH dehydrogenase [ubiquinone] iron-sulfur protein 5-A (AT2G47690, O82238); NADH dehydrogenase [ubiquinone] iron-sulfur protein 4 (FRO1, Q9FJW4); NADH-ubiquinone oxidoreductase chain 5 (NAD5, P29388); NADH-ubiquinone oxidoreductase chain 4L (NAD4L, Q04614); NADH dehydrogenase [ubiquinone] iron-sulfur protein 1 (EMB1467, Q9FGI6); NADH-ubiquinone oxidoreductase chain 6 (NAD6, P60497)

Metabolites
Adenosine diphosphate; Adenosine triphosphate; Electron; Fumaric acid; Hydrogen Ion; NAD; NADH; Oxygen; Phosphate; Succinic acid; Water; an ubiquinol; ubiquinone

References
PMID 15604729, PMID 8988169, PMID 10617197, PMID 27862469, PMID 8737990, PMID 10611383, PMID 17565941, PMID 1494348, PMID 1915303, PMID 14593172, PMID 11743114